Birc3: innate immunity interactions
Curated in InnateDB. Organism: Mus musculus.

Birc2 interacts with Birc3 (physical association). pull down, PMID 15798218
Birc3 interacts with Csf1r (physical association). coimmunoprecipitation, bone marrow, PMID 24656046
Birc3 physically interacts with Diablo (physical interaction). anti tag coimmunoprecipitation, kidney cell line, PMID 10929712
Birc3 physically interacts with Traf2 (physical interaction). coimmunoprecipitation, T cell, hybridoma cell line, PMID 11181075
Complex of 10 interactors (physical association). anti bait coimmunoprecipitation, macrophage, bone marrow, PMID 19898473
Complex of 6 interactors (physical association). coimmunoprecipitation, B cell, splenocyte, PMID 18635759
Complex of 7 interactors (physical association). anti bait coimmunoprecipitation, macrophage, ascites, PMID 19898473
Complex of 8 interactors (physical association). anti bait coimmunoprecipitation, macrophage, bone marrow, PMID 19898473
Complex of 8 interactors (physical association). coimmunoprecipitation, B cell, splenocyte, PMID 18635759
Complex of 9 interactors (physical association). coimmunoprecipitation, B cell, splenocyte, PMID 18635759
Irf5 interacts with Birc3 (physical association). anti bait coimmunoprecipitation, macrophage, bone marrow, PMID 25565375
Rel interacts with Birc3 (physical association). anti bait coimmunoprecipitation, macrophage, bone marrow, PMID 25565375
Rela interacts with Birc3 (physical association). chromatin immunoprecipitation assay, B cell, bone marrow, PMID 25362179
Relb interacts with Birc3 (physical association). chromatin immunoprecipitation assay, B cell, bone marrow, PMID 25362179